A compound

## Properties
* Formula: C12H26N4O6
* Exact mass: 322.1852
* Mol weight: 322.36

## Reactions
* this compound + 2-Oxoglutarate <=> 6'-Dehydro-6'-oxoparomamine + L-Glutamate (R08897, EC 2.6.1.93)
* 5-Phospho-alpha-D-ribose 1-diphosphate + this compound <=> Diphosphate + 5''-Phosphoribostamycin (R08898, EC 2.4.2.49)
* UDP-kanosamine + this compound <=> UDP + Kanamycin B (R10425, EC 2.4.1.301)
* UDP-glucose + this compound <=> UDP + 3''-Deamino-3''-hydroxykanamycin B (R11272, EC 2.4.1.301)
* this compound + S-Adenosyl-L-methionine + Reduced acceptor <=> 4'-Oxonebramine + L-Methionine + 5'-Deoxyadenosine + Acceptor + H2O (R11275)

## Pathways
* Neomycin, kanamycin and gentamicin biosynthesis (map00524)
* Biosynthesis of secondary metabolites (map01110)

## Classification
* Secondary metabolites in pathway maps [br08011.html] > Biosynthetic pathways and modules of secondary metabolites

Name of this compound: Neamine
KEGG compound C01441
Also called: Neomycin A

## Comment
* Component of Neomycin

## Cross-references
* CAS: 3947-65-7
* PubChem: 4619
* ChEBI: 7489
* PDB-CCD: XXX[PDBj]
* J-GLOBAL: J4.461J
